Candidate Homo sapiens genes, from OCR of the figure and alias matching: SIRT1, ATF4, PHB2

Caption: UPRmt and stem cell regulation. Mitochondrial electron transport chain proteins are encoded by both the nuclear (green) and mitochondrial (red) genomes. Mitonuclear protein imbalance and proteotoxic stress, mitochondrial dynamics, and mitogenesis can all lead to mitochondrial stress, which activates the mitochondrial unfolded protein response (UPRmt). Retrograde UPRmtsignaling, through prohibitin 1 and 2 (PHB and PHB2) and/or c-Jun N-terminal protein kinase (JNK2) and the protein kinase RNA-activated (PKR)-activating transcription factor 4 (ATF4) pathway () can specifically regulate nuclear gene expression to generate more chaperones and proteases to alleviate proteotoxic stress. UPRmt-induced gene expression changes also lead to stem cell proliferation and a delayed senescence response. Pathways with the question marks are speculative and require further experimental confirmation. Solid and dashed arrows indicate direct and indirect pathway/links, respectively. NR, nicotinamide riboside; NMN, nicotinamide mononucleotide.
Paper: The role of mitochondria in stem cell fate and aging. Hongbo Zhang, et al. Development. 2018 Apr 15;145(8):dev143420. PMC5964648, Fig. 3
Pathway figure: UPRmt and stem cell regulation
